EC 1.14.11.64: glutarate dioxygenase

Class: Oxidoreductases (EC 1.-.-.-) > Acting on paired donors, with incorporation or reduction of molecular oxygen. The oxygen incorporated need not be derived from O2 (EC 1.14.-.-) > With 2-oxoglutarate as one donor, and incorporation of one atom each of oxygen into both donors (EC 1.14.11.-)
Reaction catalysed:
- glutarate + 2-oxoglutarate + O2 = (S)-2-hydroxyglutarate + succinate + CO2
Rhea reactions: glutarate + 2-oxoglutarate + O2 = (S)-2-hydroxyglutarate + succinate + CO2 (RHEA:13821)
Comments:
- Requires iron(II).
- The enzyme, characterized from the bacteria Escherichia coli and Pseudomonas putida, participates in L-lysine degradation in many bacteria.
- It provides an alternative route for L-glutarate degradation that does not proceed via CoA-activated intermediates.
Cofactors recorded on its proteins: Fe(2+) (35)
Pathways recorded on its proteins:
- Amino-acid degradation (35)

Swiss-Prot proteins (35 in 35 organisms):
- Citrobacter koseri (strain ATCC BAA-895 / CDC 4225-83 / SGSC4696): glaH (A8ANL5)
- Escherichia coli (strain 55989 / EAEC): glaH (B7LDM7)
- Escherichia coli (strain ATCC 8739 / DSM 1576 / NBRC 3972 / NCIMB 8545 / WDCM 00012 / Crooks): glaH (B1IVJ9)
- Escherichia coli (strain K12 / DH10B): glaH (B1XBW5)
- Escherichia coli (strain K12 / MC4100 / BW2952): glaH (C4ZYR1)
- Escherichia coli (strain K12): glaH (P76621)
- Escherichia coli (strain SMS-3-5 / SECEC): glaH (B1LPD2)
- Escherichia coli (strain UTI89 / UPEC): glaH (Q1R844)
- Escherichia coli O127:H6 (strain E2348/69 / EPEC): glaH (B7UH78)
- Escherichia coli O139:H28 (strain E24377A / ETEC): glaH (A7ZQ90)
- Escherichia coli O157:H7: glaH (Q8X954)
- Escherichia coli O157:H7 (strain EC4115 / EHEC): glaH (B5Z271)
- Escherichia coli O17:K52:H18 (strain UMN026 / ExPEC): glaH (B7N6P3)
- Escherichia coli O1:K1 / APEC: glaH (A1AEK4)
- Escherichia coli O45:K1 (strain S88 / ExPEC): glaH (B7MJS0)
- Escherichia coli O6:H1 (strain CFT073 / ATCC 700928 / UPEC): glaH (Q8FES6)
- Escherichia coli O6:K15:H31 (strain 536 / UPEC): glaH (Q0TEL8)
- Escherichia coli O7:K1 (strain IAI39 / ExPEC): glaH (B7NSE0)
- Escherichia coli O8 (strain IAI1): glaH (B7M9A2)
- Escherichia coli O81 (strain ED1a): glaH (B7MYW1)
- Escherichia coli O9:H4 (strain HS): glaH (A8A3E0)
- Escherichia fergusonii (strain ATCC 35469 / DSM 13698 / CCUG 18766 / IAM 14443 / JCM 21226 / LMG 7866 / NBRC 102419 / NCTC 12128 / CDC 0568-73): glaH (B7LT11)
- Klebsiella variicola (strain 342) (Klebsiella pneumoniae): glaH (B5Y1D2)
- Pseudomonas putida (strain ATCC 47054 / DSM 6125 / CFBP 8728 / NCIMB 11950 / KT2440): glaH (Q88IU0)
- Pseudomonas putida (strain ATCC 700007 / DSM 6899 / JCM 31910 / BCRC 17059 / LMG 24140 / F1): glaH (A5W454)
- Pseudomonas putida (strain GB-1): glaH (B0KUT6)
- Salmonella newport (strain SL254): glaH (B4T361)
- Salmonella paratyphi A (strain AKU_12601): glaH (B5BEK3)
- Salmonella paratyphi A (strain ATCC 9150 / SARB42): glaH (Q5PEY3)
- Salmonella paratyphi B (strain ATCC BAA-1250 / SPB7): glaH (A9N078)
- Salmonella typhi: glaH (Q8Z4G0)
- Salmonella typhimurium (strain LT2 / SGSC1412 / ATCC 700720): glaH (P0CL02)
- Salmonella typhimurium (strain SL1344): glaH (E1WA38)
- Shigella boydii serotype 18 (strain CDC 3083-94 / BS512): glaH (B2U084)
- Shigella flexneri: glaH (Q83K04)
